L-Cysteine (cpd00084) in ModelSEED biochemistry

formula C3H7NO2S, charge 0, mass 121.0; SMILES [NH3+][C@@H](CS)C(=O)[O-]; InChIKey XUJNEKJLAYXESH-REOHCLBHSA-N

Synonyms: (2R)-2-ammonio-3-mercaptopropanoate; (2R)-2-ammonio-3-sulfanylpropanoate; Cys; L-2-Amino-3-mercaptopropionic acid; L-cys; L-cysteine zwitterion; cys; cysteine

KEGG C00097; MetaCyc CYS; ChEBI 35235; BiGG cys__L

Formed in:
- H2S + O-Acetyl-L-serine => Acetate + L-Cysteine (rxn00649, EC 2.5.1.47, 2.5.1.65)
- H2O + Cys-Gly <=> Glycine + L-Cysteine (rxn00650, EC 3.4.11.1, 3.4.11.2)
- H+ + H2S + L-Cysteate => Sulfite + L-Cysteine (rxn00651, EC 4.4.1.10)
- H2O + Cystathionine <=> NH3 + L-Cysteine + 2-Oxobutyrate (rxn00742, EC 4.4.1.1)
- 2 GSH + L-Cystine <=> 2 L-Cysteine + Oxidized glutathione (rxn00826, EC 1.8.4.4)
- Sulfate + L-Cystine <=> L-Cysteine + S-sulfocysteine (rxn01736, EC 1.8.4.3)
- gamma-Glutamylcysteine <=> L-Cysteine + 5-Oxoproline (rxn01981, EC 2.3.2.4)
- H+ + H2S + phosphoserine <=> Phosphate + L-Cysteine (rxn05035, EC 2.5.1.65)
- H2O + O2 + Prenyl-L-cysteine <=> H2O2 + L-Cysteine + Prenal (rxn05089, EC 1.8.3.5)
- H2O [inside] + ATP [inside] + L-Cysteine [outside] => ADP [inside] + Phosphate [inside] + H+ [inside] + L-Cysteine [inside] (rxn05237, EC 3.6.3.21)
- H2S2O3 + O-Acetyl-L-serine + trdrd <=> Acetate + H+ + Sulfite + L-Cysteine + trdox (rxn05733, EC 2.5.1.47, 2.5.1.49)
- L-Serine + H+ + H2S <=> H2O + L-Cysteine (rxn05909, EC 4.2.1.22)
- H2O [inside] + ATP [inside] + L-Cysteine [inside] => ADP [inside] + Phosphate [inside] + H+ [inside] + L-Cysteine [outside] (rxn08280)
- L-Cysteine [inside] <=> L-Cysteine [outside] (rxn08284)
- H+ [outside] + L-Cysteine [outside] <=> H+ [inside] + L-Cysteine [inside] (rxn09690)
- S-sulfocysteine <=> L-Cysteine (rxn11180)
- 2 GSH + S-sulfocysteine <=> Sulfite + L-Cysteine + Oxidized glutathione (rxn12682)
- H2O + Gly-Cys <=> Glycine + L-Cysteine (rxn12844, EC 3.4.11.2)
- Cytidine => L-Cysteine + 2-Aminobut-2-enoate (rxn14190, EC 4.4.1.1)
- H2O + O2 + Farnesylcysteine => H2O2 + L-Cysteine + 2-trans,6-trans-Farnesal (rxn16406, EC 1.8.3.5, 1.8.3.6)
- 2 GSH + Cystine <=> 2 L-Cysteine + Oxidized glutathione (rxn17273, EC 1.8.4.4)
- Acetyl-CoA + L-Serine + H2S <=> CoA + Acetate + L-Cysteine (rxn19345)
- S-Allyl-L-cysteine => L-Cysteine + 1-Cyclopropene (rxn25231)
- H2O + O2 + Prenyl-L-cysteine => H2O2 + L-Cysteine + 3-Methylbut-2-enal (rxn30569, EC 1.8.3.5, 1.8.3.5-)
- H2O + L-Cystathionine <=> NH3 + L-Cysteine + 2-Oxobutyrate (rxn30633)
- Nicotinamide + 2-carboxylate-4-methyl-5-beta-(ethyl adenosine 5-diphosphate) thiazole => NAD + Glycine + L-Cysteine (rxn38703)
- L-Cystathionine <=> L-Cysteine + 2-Aminobut-2-enoate (rxn39917)
- L-Selenocysteine + Glutaredoxin <=> Sulfite + L-Cysteine + Glutaredoxin disulfide (rxn40216)
- H2O + Charged-CYS-tRNAs <=> L-Cysteine + CYS-tRNAs (rxn42371, EC 3.1.1.29)
- H2O + Peptide-with-N-terminal-Cysteine <=> L-Cysteine + N-Terminal amino acid (rxn45617, EC 3.4.11.3)
- Cystine + Red-Thioredoxin <=> 2 L-Cysteine + Ox-Thioredoxin (rxn45926)
- L-Selenocysteine + Red-Glutaredoxins <=> Sulfite + L-Cysteine + Ox-Glutaredoxins (rxn46956)
- 2 H+ [outside] + 2 L-Cysteine [outside] <=> 2 H+ [inside] + 2 L-Cysteine [inside] (rxn47074)
- H2O + O2 + CPD-20305 <=> H2O2 + L-Cysteine + CPD-20303 (rxn48079)
- H2O + [CysO sulfur-carrier protein]-Gly-NH-CH2-C(O)-S-L-cysteine <=> H+ + L-Cysteine + Thi-S (rxn48087, EC 3.13.1.6)
- L-Cystathionine => L-Cysteine + 2-aminobut-2-enoate (rxn49649)
- H2O + L-Cysteinyl-tRNA(Cys) <=> H+ + L-Cysteine + tRNA(Cys) (rxn49674)
- H2O + L-cysteinyl-tRNA(Pro) <=> H+ + L-Cysteine + tRNA(Pro) (rxn49678)
- H2O + [CysO sulfur-carrier protein]-Gly-NH-CH2-C(O)-S-L-Cys <=> H+ + L-Cysteine + [CysO sulfur-carrier protein]-C-terminal Gly-Gly (rxn52683)
- H2S + O-succinyl-L-serine => Succinate + L-Cysteine (rxn53574)
- H2O + O2 + an S-prenyl-L-cysteine <=> H2O2 + L-Cysteine + a prenal (rxn53590)
- H2O + L-alanyl-L-cysteine <=> L-Alanine + L-Cysteine (rxn56302)
- L-Cysteine [inside] + Na+ [inside] <=> L-Cysteine [outside] + Na+ [outside] (rxn56491)
- L-Kynurenine + Mercaptopyruvate => H2O + L-Cysteine + Kynurenate (rxn56661)
- L-Kynurenine + Mercaptopyruvate <=> L-Cysteine + 4-(2-Aminophenyl)-2,4-dioxobutanoate (rxn56662)
- H2O + O2 + (E,E,E)-geranylgeranyl cysteine => H2O2 + L-Cysteine + (2E,6E,10E)-geranylgeranial (rxn56915)
- L-Arginine [inside] + L-Cysteine [outside] + Na+ [outside] <=> L-Arginine [outside] + L-Cysteine [inside] + Na+ [inside] (rxn57004)
- H2O + Acetylcysteine <=> Acetate + L-Cysteine (rxn57057)
- H2O + an L-cysteinyl-[tRNAPro] <=> L-Cysteine + PRO-tRNAs (rxn57935)
Consumed in:
- NADP + 2 L-Cysteine <=> NADPH + H+ + L-Cystine (rxn00087, EC 1.8.1.10)
- H2O + L-Cysteine <=> NH3 + Pyruvate + H+ + H2S (rxn00566, EC 4.1.99.1, 4.4.1.1)
- NAD + 2 L-Cysteine <=> NADH + H+ + L-Cystine (rxn00644, EC 1.8.1.6)
- O2 + L-Cysteine => H+ + 3-Sulfinoalanine (rxn00645, EC 1.13.11.20)
- ATP + L-Glutamate + L-Cysteine => ADP + Phosphate + H+ + gamma-Glutamylcysteine (rxn00646, EC 6.3.2.2)
- 2-Oxoglutarate + L-Cysteine <=> L-Glutamate + Mercaptopyruvate (rxn00647, EC 2.6.1.1, 2.6.1.3)
- L-Cysteine => D-Cysteine (rxn00652, EC 5.1.1.10)
- L-Cysteine + O-Succinyl-L-homoserine => Succinate + H+ + Cystathionine (rxn01816, EC 2.5.1.48)
- L-Cysteine + O-Acetyl-L-homoserine => Acetate + H+ + Cystathionine (rxn02302, EC 2.5.1.48)
- L-Cysteine + HCN => H+ + H2S + L-3-Cyanoalanine (rxn02516, EC 4.4.1.9)
- ATP + L-Cysteine + Phosphopantetheine => ADP + Phosphate + H+ + (R)-4'-Phosphopantothenoyl-L-cysteine (rxn02953, EC 6.3.2.5)
- CTP + L-Cysteine + Phosphopantetheine => PPi + CMP + (R)-4'-Phosphopantothenoyl-L-cysteine (rxn02954, EC 6.3.2.5)
- CTP + L-Cysteine + Phosphopantetheine => Phosphate + H+ + CDP + (R)-4'-Phosphopantothenoyl-L-cysteine (rxn02955, EC 6.3.2.5)
- H2O + 3 ATP + L-Cysteine + L-Valine + L-2-Aminoadipate => 3 PPi + 3 AMP + 3 H+ + ACV (rxn03326, EC 6.3.2.26)
- 0.4928 L-Glutamate + 0.7723 Glycine + 0.5051 L-Alanine + 0.6114 L-Lysine + 0.2801 L-Aspartate + 0.3653 L-Arginine + 0.4928 L-Glutamine + 0.4091 L-Serine + 0.2145 L-Methionine + 0.1028 L-Tryptophan + 0.3329 L-Phenylalanine + 0.2097 L-Tyrosine + 0.1073 L-Cysteine + 0.6555 L-Leucine + 0.1546 L-Histidine + 0.3041 L-Proline + 0.2801 L-Asparagine + 0.5807 L-Valine + 0.3526 L-Threonine + 0.5107 L-Isoleucine <=> Protein (rxn05296)
- NADP + GSH + L-Cysteine <=> NADPH + H+ + S-Glutathionyl-L-cysteine (rxn05910, EC 1.8.1.10, 1.8.1.9)
- ATP + L-Cysteine + tRNA(Cys) <=> PPi + AMP + H+ + L-Cysteinyl-tRNA(Cys) (rxn06435, EC 6.1.1.16)
- L-Cysteine + 'Activated' tRNA <=> L-Serine + tRNA containing a thionucleotide (rxn06532, EC 2.8.1.4)
- L-Cysteine + C15811 <=> L-Alanine + C15812 (rxn07292, EC 2.8.1.7)
- CTP + L-Cysteine + 4-phosphopantothenate => PPi + CMP + H+ + (R)-4'-Phosphopantothenoyl-L-cysteine (rxn09177, EC 6.3.2.5)
- ATP + L-Tyrosine + L-Cysteine + 1-deoxy-D-xylulose5-phosphate => H2O + CO2 + PPi + AMP + L-Alanine + H+ + 4-Methyl-5--2-phosphoethyl-thiazole + 4-Hydroxy-benzylalcohol (rxn09310)
- Glycine + H+ + L-Cysteine + ribose-5-phosphate + O-Acetyl-L-homoserine => 3 H2O + CO2 + NH3 + Pyruvate + Acetate + GABA + 4-Methyl-5--2-phosphoethyl-thiazole (rxn09630)
- Glycine + H+ + L-Cysteine + D-Xylulose5-phosphate + O-Acetyl-L-homoserine => 3 H2O + CO2 + NH3 + Pyruvate + Acetate + GABA + 4-Methyl-5--2-phosphoethyl-thiazole (rxn09631)
- ATP + Glycine + L-Cysteine <=> ADP + Phosphate + H+ + Gly-Cys (rxn09938)
- Heme + 2 L-Cysteine <=> C15817 (rxn10001)
- CTP + L-Cysteine + 4-phosphopantothenate => Phosphate + H+ + CDP + (R)-4'-Phosphopantothenoyl-L-cysteine (rxn10003)
- L-Cysteine + Dethiobiotin => L-Alanine + 2 H+ + BIOT (rxn10089)
- NADH + H+ + L-Cysteine + 7-oxoheptanoic acid <=> NAD + L-Serine + 7-mercaptoheptanoic acid (rxn10424)
- L-Cysteine + Sulfoacetaldehyde => H2O + H+ + 2-(sulfomethyl)thiazolidine-4-carboxylic acid (rxn10603)
- ATP + L-Cysteine + Phosphopantetheine => PPi + AMP + (R)-4'-Phosphopantothenoyl-L-cysteine (rxn10624)
- ATP + L-Cysteine + 1D-myo-inositol 2-deoxy-D-glucopyranoside <=> PPi + AMP + H+ + cys-1D-myo-inositol 2-deoxy-D-glucopyranoside (rxn10813)
- L-Tyrosine + L-Cysteine + 1-Deoxy-D-xylulose => H2O + CO2 + NH3 + Pyruvate + 2 H+ + 4-Methyl-5--2-hydroxyethyl-thiazole + 4-Hydroxy-benzylalcohol (rxn10816)
- O2 + L-Cysteine <=> H+ + cysteine-sulfinic acid (rxn11117)
- 2 L-Cysteine => 2 H+ + L-Cystine (rxn11118)
- 430.6 ATP + 3.6 L-Glutamate + 9.2 Glycine + 8.6 L-Alanine + 7.2 L-Lysine + 3.1 L-Aspartate + 4.1 L-Arginine + 6.4 L-Glutamine + 5.1 L-Serine + 2.5 L-Methionine + 1.7 L-Tryptophan + 3.8 L-Phenylalanine + 2.7 L-Tyrosine + 3.4 L-Cysteine + 8.7 L-Leucine + 1.5 L-Histidine + 3.5 L-Proline + 5.9 L-Asparagine + 7.2 L-Valine + 5.6 L-Threonine + 6.1 L-Isoleucine <=> 430.6 ADP + 430.6 Phosphate + 100 PROT (rxn11295)
- H+ [inside] + L-Cysteine [inside] => H+ [outside] + Cysteine [outside] (rxn11324)
- NADPH + O2 + H+ + L-Cysteine + Indole-3-acetaldoxime <=> 2 H2O + NADP + S-(Indolylmethylthiohydroximoyl)-L-cysteine (rxn12018, EC 1.14.-.-)
- ATP + L-Cysteine + 4-phosphopantothenate => PPi + AMP + H+ + (R)-4'-Phosphopantothenoyl-L-cysteine (rxn12512, EC 6.3.2.5, 6.3.2.51)
- L-Tyrosine + L-Cysteine + 1-Deoxy-D-xylulose <=> CO2 + 4-Methyl-5--2-hydroxyethyl-thiazole + p-methylolphenol (rxn13148)
- ATP [inside] + L-Cysteine [inside] + tRNA(Cys) [inside] <=> PPi [inside] + AMP [outside] + H+ [outside] + L-Cysteinyl-tRNA(Cys) [inside] (rxn13181)
- 2 S-Adenosyl-L-methionine + L-Cysteine + Dethiobiotin <=> L-Alanine + 2 L-Methionine + BIOT + 2 Deoxyadenosine (rxn13428)
- NADPH + O2 + L-Cysteine + Aldoxime <=> 2 H2O + NADP + S-Alkyl-thiohydroximate (rxn14064, EC 1.14.-.-)
- NADPH + O2 + H+ + L-Cysteine + (Z)-Phenylacetaldehyde oxime => 2 H2O + NADP + S-(Phenylacetothiohydroximoyl)-L-cysteine (rxn14259, EC 1.14.-.-)
- NADPH + O2 + H+ + L-Cysteine + 4-Methylthiobutanaldoxime => 2 H2O + NADP + S-(4-Methylthiobutylthiohydroximoyl)-L-cysteine (rxn14273, EC 1.14.-.-)
- NADPH + O2 + H+ + L-Cysteine + (Z)-4-Hydroxyphenylacetaldehyde-oxime => 2 H2O + NADP + S-(Hydroxyphenylacetothiohydroximoyl)-L-cysteine (rxn14331, EC 1.14.-.-)
- NADPH + O2 + H+ + L-Cysteine + 3-Indoleacetaldoxime => 2 H2O + NADP + S-(Indolylmethylthiohydroximoyl)-L-cysteine (rxn14354)
- 2-Oxoglutarate + L-Cysteine <=> Mercaptopyruvate + DL-Glutamate (rxn15090, EC 2.6.1.1)
- 2-Oxoglutarate + L-Cysteine <=> D-Glutamate + Mercaptopyruvate (rxn15091, EC 2.6.1.1)
- L-Cysteine => L-Serine (rxn15366)
- L-Cysteine + O-Succinyl-L-homoserine => Succinate + H+ + L-Cystathionine (rxn15395, EC 2.5.1.48, 4.2.99.9)
- L-Cysteine + IAOx N-oxide => H2O + S-(Indolylmethylthiohydroximoyl)-L-cysteine (rxn15764)
- L-Cysteine + Dopaquinone <=> Cysteinyldopa (rxn15819)
- ATP + L-Cysteine + 1-O-(2-Amino-2-deoxy-alpha-D-glucopyranosyl)-1D-myo-inositol => PPi + AMP + 1-O-[2-(L-Cysteinamido)-2-deoxy-alpha-D-glucopyranosyl]-1D-myo-inositol (rxn16434, EC 6.3.1.13)
- 2 S-Adenosyl-L-methionine + L-Cysteine + Dethiobiotin => L-Alanine + 2 L-Methionine + BIOT + 2 5'-Deoxyadenosine (rxn17731, EC 2.8.1.6)
- 2 S-Adenosyl-L-methionine [inside] + L-Cysteine [outside] + Dethiobiotin [inside] + Sulfurated-Sulfur-Acceptors [inside] <=> L-Alanine [outside] + 2 L-Methionine [inside] + BIOT [inside] + 2 5'-Deoxyadenosine [inside] + Unsulfurated-Sulfur-Acceptors [inside] (rxn17732, EC 2.8.1.6)
- L-Cysteine + O-Phospho-L-homoserine => Phosphate + L-Cystathionine (rxn19343, EC 2.5.1.-)
- L-Cysteine + L-Homoserine => H2O + L-Cystathionine (rxn19346)
- ATP + L-Cysteine + CYS-tRNAs <=> PPi + AMP + H+ + Charged-CYS-tRNAs (rxn19348, EC 6.1.1.16)
- NAD + 2 L-Cysteine <=> NADH + H+ + Cystine (rxn19351, EC 1.8.1.6)
- L-Cysteine + 5-Hydroxyindoleacetaldehyde => H2O + 5-hydroxyindole thiazolidine carboxylate (rxn21115)
- NADPH + 3 S-Adenosyl-L-methionine + 8 H+ + Malonyl-CoA + 3 L-Cysteine + salicylate-adenylate => 8 H2O + NADP + CoA + AMP + 3 S-Adenosyl-homocysteine + Yersiniabactin (rxn21403)
- NADPH + S-Adenosyl-L-methionine + 2 L-Cysteine + SALC => 4 H2O + NADP + S-Adenosyl-homocysteine + Pyochelin (rxn21407)
- ATP + H+ + L-Cysteine => PPi + cysteine-AMP (rxn21408)
- L-Cysteine + Dopamine quinone => 5-S-cysteinyl dopamine (rxn21836)
- H+ + L-Cysteine + Sulfur-Acceptors <=> L-Alanine + Sulfurated-Sulfur-Acceptors (rxn23023, EC 2.8.1.7)
- 2 NADPH + O2 + L-Cysteine + 3-Indoleacetaldoxime => 2 H2O + 2 NADP + S-(Indolylmethylthiohydroximoyl)-L-cysteine (rxn23704)
- 2 NADPH + O2 + L-Cysteine + 4-Methylthiobutanaldoxime => 2 H2O + 2 NADP + S-(4-methylthiobutylhydroximoyl)-L-cysteine (rxn23782)
- 2 NADPH + O2 + L-Cysteine + (Z)-Phenylacetaldehyde oxime => 2 H2O + 2 NADP + S-(Phenylacetothiohydroximoyl)-L-cysteine (rxn23962)
- 2 H+ + L-Cysteine + Molybdoenzyme molybdenum cofactor => H2O + L-Alanine + MoOS(OH)Dtpp-mP (rxn24844, EC 2.8.1.9)
- L-Cysteine + Bimethyl => 2 H+ + 3-(Ethylthio)alanine (rxn25232)
- L-Cysteine + ThiI-L-cysteine <=> L-Alanine + H+ + ThiI-S-sulfanylcysteine (rxn25837, EC 2.8.1.7)
- L-Cysteine + L-Cysteine-Desulfurases <=> L-Alanine + H+ + Persulfurated-L-cysteine-desulfurases (rxn26037, EC 2.8.1.7)
- L-Cysteine + Indole-3-carbaldehyde <=> indole-S-cysteine-adduct (rxn26500)
- L-Cysteine + GlcN-Mal => H2O + BSH (rxn27005)
- NAD + Glycine + L-Cysteine => 3 H2O + L-Alanine + Nicotinamide + 2-carboxylate-4-methyl-5-beta-(ethyl adenosine 5-diphosphate) thiazole (rxn27029)
- NADPH + O2 + H+ + L-Cysteine + 5-Methylthiopentanaldoxime => 2 H2O + NADP + S-5-methylthiopentylhydroximoyl-L-cysteine (rxn27036)
- NADPH + O2 + H+ + L-Cysteine + 6-Methylthiohexanaldoxime => 2 H2O + NADP + S-6-methylthiohexylhydroximoyl-L-cysteine (rxn27037)
- NADPH + O2 + H+ + L-Cysteine + 7-Methylthioheptanaldoxime => 2 H2O + NADP + S-7-methylthioheptylhydroximoyl-L-cysteine (rxn27038)
- NADPH + O2 + H+ + L-Cysteine + 8-Methylthiooctanaldoxime => 2 H2O + NADP + S-8-methylthiooctylhydroximoyl-L-cysteine (rxn27039)
- NADPH + O2 + H+ + L-Cysteine + 9-Methylthiononanaldoxime => 2 H2O + NADP + S-9-methylthiononylhydroximoyl-L-cysteine (rxn27040)
- L-Cysteine + indole-3-carbinol <=> H2O + indol-3-ylmethyl-cysteine (rxn27081)
- L-Cysteine + Activated-tRNA <=> L-Serine + tRNA-Containing-Thionucleotide (rxn27391, EC 2.8.1.4)
- L-Cysteine + Carboxyadenylated-MPT-synthases <=> AMP + L-Alanine + Thiocarboxylated-MPT-synthases (rxn28193, EC 2.8.1.7)
- L-Cysteine + O-Acetyl-L-homoserine => Acetate + H+ + L-Cystathionine (rxn28338)
- L-Cysteine + THIS-COAMP-MONOMER <=> AMP + L-Alanine + THIS-COSH-MONOMER (rxn29008)
- L-Cysteine + Molybdoenzyme molybdenum cofactor <=> L-Alanine + MoOS(OH)Dtpp-mP (rxn30958)
- ATP + H+ + L-Cysteine + Uridine <=> PPi + AMP + L-Alanine + 2-thiouridine (rxn30978)
- L-Cysteine + C15811 <=> L-Alanine + C15812 (rxn31336, EC 2.8.1.7)
- L-Cysteine + O-Phospho-L-homoserine => Phosphate + Cystathionine (rxn33742, EC 2.5.1.-)
- L-Cysteine <=> L-Cysteine_biomass (rxn34281)
- L-Cysteine + Sulfur-Carrier-Proteins-ThiI <=> L-Alanine + Sulfurylated-ThiI (rxn38508, EC 2.8.1.7)
- L-Cysteine + L-Selenocysteine => Sulfate + L-Cystine (rxn39341)
- NADPH + O2 + H+ + L-Cysteine + (E)-Phenylacetaldoxime => 2 H2O + NADP + S-(Phenylacetothiohydroximoyl)-L-cysteine (rxn40413)
- NADPH + O2 + H+ + L-Cysteine + (E)-4-Hydroxyphenylacetaldehyde-oxime => 2 H2O + NADP + S-(Hydroxyphenylacetothiohydroximoyl)-L-cysteine (rxn40415)
- H+ + L-Cysteine + 1-Carbapen-2-em-3-carboxylic acid <=> CO2 + C20817 (rxn40467)
- ATP + L-Cysteine + PchF <=> PPi + AMP (rxn40870, EC 6.2.1.aa)
- 4 ATP + 4 S-Adenosyl-L-methionine + 2 L-Cysteine + 2 L-Valine + 2 QXC-D-Ser-L-Ala-NRPS <=> 4 PPi + 4 AMP + 8 H+ + 2 ACP + triostin A dithiol (rxn40929)
- L-Cysteine + Acceptor + 2-cyano-6-hydroxybenzothiazole <=> NH3 + Donor-H2 + (4R)-2-(6-hydroxy-1,3-benzothiazol-2-yl)-4,5-dihydro-1,3-thiazole-4-carboxylate (rxn41188)
- ATP + L-Cysteine + PchE <=> PPi + AMP (rxn41374)
- 2 L-Cysteine => 2 GSH + Cystine (rxn41379, EC 1.8.4.4)
- O2 + L-Cysteine + L-Histidine => H2O + L-alanin-3-yl L-histidin-5-yl S-oxide (rxn41611, EC 1.14.99.52)
- L-Cysteine + L-Cysteine-Desulfurases <=> L-Alanine + C15812 (rxn42413)
- ATP + L-Cysteine + Acceptor + 2-Amino-3-sulfanylprop-2-enoate-HlmE <=> PPi + AMP + H+ + Donor-H2 + Cys-Cys-HlmE (rxn42521)
- NADPH + S-Adenosyl-L-methionine + 2 L-Cysteine + SALC => 4 H2O + NADP + Pyochelin (rxn43044)
- H+ + Sulfite + L-Cysteine => 2 GSH + L-Selenocysteine (rxn43561)
- ATP + L-Cysteine + CYS-tRNAs <=> PPi + AMP (rxn43736, EC 6.1.1.16)
- ATP + L-Cysteine + ACP <=> PPi + AMP + CPD-12087 (rxn43762)
- 6 NADPH + 3 S-Adenosyl-L-methionine + 3 H+ + Malonyl-CoA + 3 L-Cysteine + salicylate-adenylate => 8 H2O + 6 NADP + CoA + AMP + Yersiniabactin (rxn44229)
- L-Cysteine + 4 Acceptor + 2-amino-3-[(2,5-dihydroxyphenyl)sulfanyl]propanoate <=> H2O + CO2 + H+ + 4 Donor-H2 + (4R)-2-(6-hydroxy-1,3-benzothiazol-2-yl)-4,5-dihydro-1,3-thiazole-4-carboxylate (rxn44680)
- ATP + L-Cysteine + ACP <=> PPi + AMP (rxn45219)
- L-Cysteine => H2S + L-Cystathionine (rxn45238)
- H+ + L-Cysteine + Unsulfurated-Sulfur-Acceptors <=> L-Alanine + Sulfurated-Sulfur-Acceptors (rxn45384, EC 2.8.1.7)
- 2 L-Cysteine <=> H+ + H2S + Lanthionine (rxn45530)
- 2 ATP + Glycine + L-Cysteine + 3-hydroxyquinaldyl-ACP <=> 2 PPi + 2 AMP + H+ + HQA-D-Cys-Gly-NRPS (rxn45607)
- L-Cysteine + Sulfur-Carrier-Proteins-ThiI <=> L-Alanine + C15812 (rxn45692)
- L-Cysteine + Dopaquinone <=> 2-S-cysteinyldopa (rxn46118)
- L-Cysteine + CD-S-SP-Complex <=> L-Alanine (rxn46250)
- 4 ATP + 4 S-Adenosyl-L-methionine + 4 L-Cysteine + 2 HQA-D-Cys-Gly-NRPS <=> 4 PPi + 4 AMP + 8 H+ + 2 ACP + S-demethyl-thiocoraline dithiol (rxn46406)
- NADPH + O2 + H+ + L-Cysteine + 4-Methylthiobutanaldoxime => 2 H2O + NADP + S-(4-methylthiobutylhydroximoyl)-L-cysteine (rxn46640)
- L-Cysteine <=> H+ + H2S + Dehydroalanine (rxn47875)
- O2 + L-Cysteine + Hercynine => H2O + S-(hercyn-2-yl)-L-cysteine S-oxide (rxn48112, EC 1.14.99.51)
- L-Cysteine + Chinone => 2-amino-3-[(2,5-dihydroxyphenyl)sulfanyl]propanoate (rxn48512)
- L-Cysteine + Molybdoenzyme molybdenum cofactor + Donor-H2 <=> H2O + L-Alanine + Acceptor + MoOS(OH)Dtpp-mP (rxn48568, EC 2.8.1.9)
- L-Cysteine + [sulfur-carrier protein]-L-cysteine <=> L-Alanine + [sulfur-carrier protein]-S-sulfanyl-L-cysteine (rxn49141)
- H+ + L-Cysteine => CO2 + Cysteamine (rxn49804)
- 2 H+ + L-Cysteine + Molybdoenzyme molybdenum cofactor + Donor-H2 <=> H2O + L-Alanine + MoOS(OH)Dtpp-mP + Sulfur-Acceptors (rxn51575)
- L-Cysteine + [sulfur carrier]-H <=> L-Alanine + [sulfur carrier]-SH (rxn51819)
- ATP + L-Cysteine + Indolebutyric acid => PPi + AMP + H+ + (indol-3-yl)butanoyl-L-cysteine (rxn54750)
- H2O + O2 + L-Cysteine => NH3 + H2O2 + Mercaptopyruvate (rxn55013)
- ATP + L-Cysteine + holo-[peptidyl-carrier protein] <=> PPi + AMP + L-cysteinyl-[peptidyl-carrier protein] (rxn55104)
- L-Cysteine + Fumarate => S-(2-succino)-L-cysteine (rxn55413)
- L-Cysteine + 2-Oxobutyrate <=> Mercaptopyruvate + (S)-2-Aminobutanoate (rxn56022)
- 12 ATP + L-Glutamate + L-Lysine + L-Aspartate + Ornithine + L-Phenylalanine + L-Cysteine + L-Leucine + L-Histidine + L-Asparagine + 3 L-Isoleucine => H2O + 12 PPi + 12 AMP + 12 H+ + Bacitracin A (rxn56737)
- L-Cysteine + Donor-H2 + a [cytidylyl molybdenum cofactor chaperone]-cytidylyl molybdenum cofactor <=> H2O + L-Alanine + Acceptor + a [cytidylyl molybdenum cofactor chaperone]-cytidylyl molybdenum cofactor (sulfo-dioxo) (rxn57470)
- 2 ATP + 4 S-Adenosyl-L-methionine + 2 L-Cysteine + 2 HQA-D-Cys-Gly-NRPS + 2 (S-methyl-L-cysteinyl)adenylate <=> 2 PPi + 4 AMP + 10 H+ + 2 ACP + thiocoraline dithiol (rxn58209)
- ATP + L-Cysteine + a holo PCP2 domain within [HctE NRPS] <=> PPi + AMP + an L-cysteinyl-[PCP2 domain within HctE NRPS] (rxn58279)
- ATP + L-Cysteine + a holo PCP2 domain within [HctF NRPS] <=> PPi + AMP + an L-cysteinyl-[PCP2 domain within HctF NRPS] (rxn58305)
- ATP + L-Cysteine + a holo [ClbJ non-ribosomal peptide synthase] <=> PPi + AMP (rxn58321)
- L-Cysteine + Adenylated-ThiS-Proteins + Donor-H2 <=> AMP + L-Alanine + 2 H+ + Acceptor + a thiocarboxylated-[ThiS sulfur-carrier protein] (rxn58329)
- ATP + L-Cysteine + a holo-[non-ribosomal peptide synthase AprH] <=> PPi + AMP + L-cysteinyl-[non-ribosomal peptide synthase AprH] (rxn58332)
- ATP + L-Cysteine + a holo [ClbK polyketide synthase] <=> PPi + AMP (rxn58349)
- 2 L-Cysteine => 2 GSH + L-Cystine (rxn59428)
- L-Cysteine + 15(S)-HPETE => H2O + eoxin E4 (rxn59949)
- ATP + L-Cysteine + GlcN-Mal => ADP + Phosphate + H+ + BSH (rxn60184)
- L-Cysteine + (R)-4'-phosphopantothenoyl-cytidylate => CMP + 2 H+ + (R)-4'-Phosphopantothenoyl-L-cysteine (rxn60543)
- L-Cysteine + Donor-H2 + MoCo (trioxyo) <=> H2O + L-Alanine + Acceptor + molybdenum cofactor (xanthine dehydrogenase) (rxn60587)